Curated chemical-gene interactions, Comparative Toxicogenomics Database
Organism: organism not stated

The compound analog results in decreased activity of protein:
- CYP17A1, CYP19A1 (PMID 15449729)

Interactions in context:
- the compound analog binds to and results in decreased activity of PTGER4 protein (PMID 21215624)

Compound: Naphthalenes (MeSH D009281)
